Pathway figure: Signaling through PAK in the hyperosmotic response pathway
Paper: PAK Is Regulated by PI3K, PIX, CDC42, and PP2Cα and Mediates Focal  Adhesion Turnover in the Hyperosmotic Stress-induced p38  Pathway. Perry M. Chan, et al. J Biol Chem. 2008 Sep 5;283(36):24949-24961. PMC3259815, F8
Automatic matches of the figure's words to Homo sapiens gene names (unchecked): PTEN, PDK1, CDC42

Caption: Signaling through PAK in the hyperosmotic response pathway. Increased osmotic pressure signals to PI3K, resulting in the accumulation of phosphoinositides, which can be reversed by pTEN activity. This may lead to recruitment and activation of downstream effectors such as PDK1 and Rho-GEFs through their pleckstrin homology domains. PAK may be activated by Cdc42 via RhoGEF activity or directly by PDK1 phosphorylation. PAK binding to its partners PIX and GIT1, which targets the kinase to focal adhesions, is required for its activation. Osmotic pressure also activates MAPK signaling, and the MEK-ERK pathway is required for stress-induced focal adhesion disassembly and full PAK activation. It is unclear whether phosphoinositide generation links to MEK-ERK activation and whether MEK or ERK directly phosphorylates PAK in this pathway. Activated PAK acts locally at focal adhesions to promote turnover but also dissociates from them and targets to the p38 complex, which in turn regulates transcriptional response. A PAK-independent pathway is also likely to act on p38, as PAK inhibition by KID overexpression did not fully abolish p38 phosphorylation. PP2Cα may act on focal adhesion-associated PAK and on the dissociated PAK and p38 complex to down-regulate the MAPK response. Dashed lines represent intermediate or unknown steps between the signaling components.
